phytoene desaturase (neurosporene-forming)
Rhea reaction RHEA:30599

Enzyme classification: EC 1.3.99.28, phytoene desaturase (neurosporene-forming)
Equation: 15-cis-phytoene + 3 A = all-trans-neurosporene + 3 AH2
Left side:
- 15-cis-phytoene: CHEBI:27787; formula C40H64, charge 0; SMILES CC(C)=CCC/C(C)=C/CC/C(C)=C/CC/C(C)=C/C=C\C=C(/C)CC/C=C(\C)CC/C=C(\C)CCC=C(C)C
- 3 x A [hydrogen acceptor]: CHEBI:13193; formula R, charge 0; SMILES *
Right side:
- all-trans-neurosporene [neurosporene]: CHEBI:16833; formula C40H58, charge 0; SMILES CC(C)=CCC/C(C)=C/C=C/C(C)=C/C=C/C(C)=C/C=C/C=C(C)/C=C/C=C(\C)CC/C=C(\C)CCC=C(C)C
- 3 x AH2 [hydrogen donor]: CHEBI:17499; formula H2R, charge 0; SMILES [H]*[H]
Reaction SMILES (left to right): CC(C)=CCC/C(C)=C/CC/C(C)=C/CC/C(C)=C/C=C\C=C(/C)CC/C=C(\C)CC/C=C(\C)CCC=C(C)C.*.*.*>>CC(C)=CCC/C(C)=C/C=C/C(C)=C/C=C/C(C)=C/C=C/C=C(C)/C=C/C=C(\C)CC/C=C(\C)CCC=C(C)C.[H]*[H].[H]*[H].[H]*[H]
Status: approved, chemically balanced.
Cross-references: KEGG R09691; MetaCyc RXN-12247
Comment: Multi-step reaction: RHEA:30603 + RHEA:30607 + RHEA:30611

Enzymes curated in Swiss-Prot (2 proteins, 2 organisms):
- Rhodobacter capsulatus (strain ATCC BAA-309 / NBRC 16581 / SB1003): crtI, Phytoene desaturase (neurosporene-forming) (P17054; experimental; PMID:8830054)
- Cereibacter sphaeroides (strain ATCC 17023 / DSM 158 / JCM 6121 / CCUG 31486 / LMG 2827 / NBRC 12203 / NCIMB 8253 / ATH 2.4.1.) (Rhodobacter sphaeroides): crtI, Phytoene desaturase (neurosporene-forming) (P54980)

Literature: PMID:8830054, PMID:11526111
